Caption: Formation of NTP. (A) Metabolic pathway for nucleoside phosphoramidates 17. (B) Catalytic mechanism for Hint 1.
Paper: Discovery of 2′-α-C-Methyl-2′-β-C-fluorouridine Phosphoramidate Prodrugs as Inhibitors of Hepatitis C Virus. Debin Zeng, et al. ACS Med Chem Lett. 2016 Dec 8;7(12):1197-1201. PMC5150674, F2
Pathway figure: Formation of NTP
